thioplatensimycin (cpd46960) in ModelSEED biochemistry

formula C24H26NO6S, charge -1, mass 457.54; SMILES C[C@]12C[C@@]34C=CC(=O)[C@@](C)(CCC(=O)Nc5c(O)ccc(C(=O)[S-])c5O)[C@@H]3[C@H](C[C@@H]1C4)O2; InChIKey ZQYLQHFOXSDSHJ-OFBLZTNGSA-M

MetaCyc CPD-23570

Formed in:
- platensicyl-CoA + 3-amino-2,4-dihydroxybenzoylsulfanide <=> CoA + thioplatensimycin (rxn58792)
Consumed in:
- H2O + thioplatensimycin <=> H+ + H2S + Platensimycin (rxn59845)